L-arginine biosynthesis in Rhodopseudomonas palustris (strain BisB18)

Class: Amino-acid biosynthesis

Sub-pathway: L-arginine from L-ornithine and carbamoyl phosphate
Step 2 of 3: Argininosuccinate synthase, gene argG (RPC_0031), UniProt Q21DC6, EC 6.3.4.5
  L-citrulline + L-aspartate + ATP = 2-(N(omega)-L-arginino)succinate + AMP + diphosphate + H(+) [RHEA:10932]
  Location: Cytoplasm
  Evidence for the pathway: by sequence model
Step 3 of 3: Argininosuccinate lyase, gene argH (RPC_4875), UniProt Q20WT9, EC 4.3.2.1
  2-(N(omega)-L-arginino)succinate = fumarate + L-arginine [RHEA:24020]
  Location: Cytoplasm
  Evidence for the pathway: by sequence model

Sub-pathway: N(2)-acetyl-L-ornithine from L-glutamate
Step 2 of 4: Acetylglutamate kinase, gene argB (RPC_0814), UniProt Q21B51, EC 2.7.2.8
  N-acetyl-L-glutamate + ATP = N-acetyl-L-glutamyl 5-phosphate + ADP [RHEA:14629]
  Location: Cytoplasm
  Function: Catalyzes the ATP-dependent phosphorylation of N-acetyl-L-glutamate.
  Evidence for the pathway: by sequence model
